OR7A5: pathway-derived functional interactions
Reactome functional interaction network. Organism: Homo sapiens.

- OR7A5 is acted on by [activation] REEP1.
- OR7A5 is functionally linked, without direction, to [same complex, shared input] RTP1, RTP2.